Reaction class: N1a-N1b:*-C1y:C5a-C5a
KEGG reaction class RC00482 (atom-type changes at the reaction centre, the different atoms and the matched atoms)

Substrate-product pairs
* L-Asparagine / N4-(Acetyl-beta-D-glucosaminyl)asparagine
* Protein asparagine / 4-N-(N-Acetyl-D-glucosaminyl)-protein
* Protein asparagine / Glycoprotein with the oligosaccharide chain attached by N-glycosyl linkage to protein L-asparagine

Reactions
* UDP-N-acetyl-alpha-D-glucosamine + Protein asparagine <=> UDP + 4-N-(N-Acetyl-D-glucosaminyl)-protein (R00417)
* N4-(Acetyl-beta-D-glucosaminyl)asparagine + H2O <=> N-Acetyl-D-glucosamine + L-Asparagine (R01266)
* Dolichyl diphosphooligosaccharide + Protein asparagine <=> Dolichyl diphosphate + Glycoprotein with the oligosaccharide chain attached by N-glycosyl linkage to protein L-asparagine (R04216)

Orthologs
* dolichyl-diphosphooligosaccharide---protein glycosyltransferase [EC:2.4.99.18] (K07151)
